Phytoene biosynthesis in Leptosphaeria maculans (strain JN3 / isolate v23.1.3 / race Av1-4-5-6-7-8) (Blackleg fungus) (Phoma lingam)

Class: Carotenoid biosynthesis

Sub-pathway: all-trans-phytoene from geranylgeranyl diphosphate
Step 1 of 1: Bifunctional lycopene cyclase/phytoene synthase, gene Lema_P114090.1, UniProt E4ZUB5, EC 5.5.1.19, 2.5.1.32
  all-trans-lycopene = gamma-carotene [RHEA:32219]
  gamma-carotene = all-trans-beta-carotene [RHEA:32239]
  2 (2E,6E,10E)-geranylgeranyl diphosphate => 15-cis-phytoene + 2 diphosphate [RHEA:34475]
  2 (2E,6E,10E)-geranylgeranyl diphosphate => (1R,2R,3R)-prephytoene diphosphate + diphosphate [RHEA:22296]
  (1R,2R,3R)-prephytoene diphosphate => 15-cis-phytoene + diphosphate [RHEA:34479]
  Location: Membrane; Multi-pass membrane protein
  Evidence for the pathway: by similarity
